UTP15
Organism: Homo sapiens
Identifier: Q8TED0
Protein name: U3 small nucleolar RNA-associated protein 15 homolog

Regulation collected from pathway and interaction resources:
1. E2F4 (Transcription factor E2F4) regulates transcription of UTP15 [HTRIdb; PMID 17531812]
2. Binding partners, no direction known: UTP4 [HINT, IntAct; PMID 24219289, 33961781, 34516797]

Intercellular roles and location: intracellular